Complex: TGF-beta receptor II-TGF-beta receptor I-TGF-beta1 complex
Species: Mammalia
Database: CORUM
Description: TGF-beta receptor I does not bind TGF-beta in the absence of TGF-beta receptor II. Since TGFBR1/2 and TGF-beta1 from mink were not available in the UniProt database at the time of annotation, the orthologous human proteins were used.
Functions: transforming growth factor beta receptor signaling pathway; plasma membrane
Cell line: Mv1Lu cells; lung
Purification: anti bait coimmunoprecipitation
Reference: PMID 8051105

Subunits (3):
- TGFB1: Transforming growth factor beta-1
- TGFBR1: TGF-beta receptor type-1
- TGFBR2: TGF-beta receptor type-2
